Pathway figure: Ferroptosis in Chronic Liver Diseases: Opportunities and Challenges
Paper: Ferroptosis in Chronic Liver Diseases: Opportunities and Challenges. Xiaoxi Zhou, et al. Front Mol Biosci. 2022;9:928321. PMC9205467, F1
Automatic matches of the figure's words to Homo sapiens gene names (unchecked): ADA, GSR, SLC3A2, SLC7A11, GSS, GPX4, CDH1, NF2, ACSL4, TF, IREB2, KEAP1
Automatic matches of the figure's words to Mus musculus gene names (unchecked): Ada, Gsr, Slc3a2, Slc7a11, Gss, Gpx4, Cdh1, Nf2, Acsl4, Ireb2, Keap1

Caption: A schematic illustration showing the main mechanisms of ferroptosis. The purple spheres represent pathways centered on GPX4 (including the system Xc− amino acid transport system, p53 regulation, BAP1 regulation and transsulfuration pathway); the pink dashed box represents the lipid metabolism pathway; the orange shapes represent signaling pathways centered on iron metabolism (including the golden ovals representing the p62-Keap1-Nrf2 regulatory pathway and IREB2); and the green spheres represent the regulation of ferroptosis by mitochondria (VDACs) and ferroxidase inhibitory protein 1-coenzyme Q10 (FSP-1-CoQ10).
